Reaction: NADH (MNXM10) + succinate (MNXM25) = succinate semialdehyde (MNXM172) + NAD(+) (MNXM8)
Not balanced or not checked.
Compounds:
- NADH (MNXM10; chebi:57945), C21H27N7O14P2, charge -2, SMILES NC(=O)C1=CN([C@@H]2O[C@H](COP(=O)([O-])OP(=O)([O-])OC[C@H]3O[C@@H](N4C=NC5=C4N=CN=C5N)[C@H](O)[C@@H]3O)[C@@H](O)[C@H]2O)C=CC1
- succinate (MNXM25; chebi:30031), C4H4O4, charge -2, SMILES O=C([O-])CCC(=O)[O-]
- succinate semialdehyde (MNXM172; chebi:57706), C4H5O3, charge -1, SMILES O=CCCC(=O)[O-]
- NAD(+) (MNXM8; chebi:57540), C21H26N7O14P2, charge -1, SMILES NC(=O)C1=CC=C[N+]([C@@H]2O[C@H](COP(=O)([O-])OP(=O)([O-])OC[C@H]3O[C@@H](N4C=NC5=C4N=CN=C5N)[C@H](O)[C@@H]3O)[C@@H](O)[C@H]2O)=C1

The same reaction in each source database:
- ModelSEED: NAD + 4-Oxobutanoate = NADH + Succinate

Names: SUCCINATE-SEMIALDEHYDE-DEHYDROGENASE-RXN; reac_1326

Source identifiers: ModelSEED rxn31081
MetaNetX MNXR179633
